Compound: Hydrocortisone cypionate
KEGG compound C08176

Properties:
Formula: C29H42O6
Exact mass: 486.2981
Mol weight: 486.64

Classification:
Lipids > ST  Sterol lipids > ST02 Steroids > ST0203 C21 steroids (gluco/mineralocorticoids, progestogins) and derivatives

Comment:
Same as: D00976

Cross-references:
CAS: 508-99-6
PubChem: 10376
ChEBI: 5783
LIPIDMAPS: LMST02030121
NIKKAJI: J6.244H
